N(6),N(6),N(6)-trimethyl-L-lysyl(36)-[histone H3] (cpd42892) in ModelSEED biochemistry

Formed in:
- S-Adenosyl-L-methionine + N(6),N(6)-dimethyl-L-lysyl(36)-[histone H3] <=> S-Adenosyl-homocysteine + H+ + N(6),N(6),N(6)-trimethyl-L-lysyl(36)-[histone H3] (rxn54849)
- 3 S-Adenosyl-L-methionine + L-lysyl(36)-[histone H3] <=> 3 S-Adenosyl-homocysteine + 3 H+ + N(6),N(6),N(6)-trimethyl-L-lysyl(36)-[histone H3] (rxn54850)
Consumed in:
- 2 O2 + 2 2-Oxoglutarate + N(6),N(6),N(6)-trimethyl-L-lysyl(36)-[histone H3] <=> 2 CO2 + 2 Succinate + 2 Formaldehyde + N(6)-methyl-L-lysyl(36)-[histone H3] (rxn54828)
- O2 + 2-Oxoglutarate + N(6),N(6),N(6)-trimethyl-L-lysyl(36)-[histone H3] <=> CO2 + Succinate + Formaldehyde + N(6),N(6)-dimethyl-L-lysyl(36)-[histone H3] (rxn54829)